# UTP-C complex variant 3
Organism: Saccharomyces cerevisiae S288C
Complex Portal accession: CPX-773
Assembly: Heterotetramer

A subcomplex of the 90S preribosome required for early processing of 18S rRNA and 40S ribosome formation.

Properties: A sub-unit of the small subunit (SSU) processome, a 2.2 MDa ribonucleoprotein complex involved in the processing, assembly and maturation of the SSU ribosome.

Gene Ontology: ribosomal small subunit assembly (GO:0000028); protein serine/threonine kinase activity (GO:0004674); UTP-C complex (GO:0034456)

Components:
- CKA2 (Casein kinase II subunit alpha', UniProt P19454), 2 copies
- RRP7 (Ribosomal RNA-processing protein 7, UniProt P25368)
- CKB2 (Casein kinase II subunit beta', UniProt P38930), 1 copy
- CKB1 (Casein kinase II subunit beta, UniProt P43639), 1 copy
- UTP22 (U3 small nucleolar RNA-associated protein 22, UniProt P53254)

EC: 2.7.11.1
PDB structures: 4m5d
Evidence: biological system reconstruction evidence based on inference from background scientific knowledge used in manual assertion (ECO:0005547)
References: PMID 17515605